Possible Homo sapiens genes, matched automatically to the figure's text: LAP, SMAD2, SMAD3, SMAD4, COL3A1, ACTA2

Caption: A model depicting systemic inhibition of canonical TGF-β signaling in the fibrotic liver by pirfenidone, pirfenidone derivatives, and the TGF-β trap AVID200, as well as the localized inhibition of latent TGF-β activation in the fibrotic niche by Bexotegrast (A,B), and PLN-1474 (A). Systemic and localized inhibition of canonical TGF-β signaling both attenuate the synthesis of profibrotic genes, such as COL1A1, COL3A1, and ACTA2. This affects HSC activation and transdifferentiation, as well as ECM remodeling, tissue stiffness, and invasive properties of myofibroblasts. Bexotegrast acts as a dual αVβ6 (present on activated HSCs) and αVβ1 (present on injured cholangiocytes) integrin inhibitor that attenuates integrin-dependent activation of latent TGF-β. PLN-1474 is a specific αVβ1 integrin inhibitor that also prevents latent TGF-β activation. Pirfenidone globally blocks the synthesis and activation of TGF-β. Only the canonical TGF-β signaling pathway is depicted. Abbreviations: ACTA2, smooth muscle actin (SMA); COL1A1, collagen type I alpha 1; COL3A1, collagen type III alpha 1; CTGF, connective tissue growth factor; ECM, extracellular matrix; HSC, hepatic stellate cell; LAP, Latency-Associated Peptide; LLC, large latent complex; SARA, anchor for receptor activation; SMAD, mothers against decapentaplegic homolog; TGF-β, transforming growth factor beta; TGF-βRI: transforming growth factor beta receptor type I; TGF-βRII: transforming growth factor beta receptor type II. The inhibitory compounds that can influence some stages of TGF-β activation and signaling are highlighted in red. (Created with BioRender.com, accessed on 5 February 2025)
Paper: Mechanosignaling via Integrins: Pivotal Players in Liver Fibrosis Progression and Therapy. Aigul Sharip, et al. Cells. 2025 Feb;14(4). PMC11854242, F6
Pathway figure: Mechanosignaling via Integrins: Pivotal Players in Liver Fibrosis Progression and Therapy
